Reaction: D-Galacturonate + NAD+ + H2O <=> D-Galactarate + NADH + H+
KEGG reaction R01981

## Equation
D-Galacturonate + NAD+ + H2O <=> D-Galactarate + NADH + H+

## Compounds
H2O (C00001, H2O)
NAD+ (C00003, C21H28N7O14P2)
NADH (C00004, C21H29N7O14P2)
H+ (C00080, H)
D-Galacturonate (C00333, C6H10O7)
D-Galactarate (C00879, C6H10O8)

## Substrate-product pairs
NAD+ / NADH (RC00001)
D-Galacturonate / D-Galactarate (RC00194)
